(2E)-Hexenoyl-CoA (cpd03125) in ModelSEED biochemistry

formula C27H40N7O17P3S, charge -4, mass 860.0; SMILES CCC/C=C/C(=O)SCCNC(=O)CCNC(=O)[C@H](O)C(C)(C)COP(=O)([O-])OP(=O)([O-])OC[C@H]1O[C@@H](n2cnc3c(N)ncnc32)[C@H](O)[C@@H]1OP(=O)([O-])[O-]; InChIKey OINXHIBNZUUIMR-IXUYQXAASA-J

Synonyms: (2E)-hexenoyl-CoA(4-); (2E)-hexenoyl-coenzyme A(4-); trans-2-hexenoyl-CoA; trans-hex-2-enoyl-CoA; hexenoyl-CoA; hexenoyl-CoA(4-); trans-Hex-2-enoyl-CoA; trans-hex-2-enoyl-coenzyme A(4-)

KEGG C05271; MetaCyc CPD0-2121; ChEBI 62077; BiGG hx2coa

Formed in:
- (S)-Hydroxyhexanoyl-CoA <=> H2O + (2E)-Hexenoyl-CoA (rxn03250, EC 4.2.1.-, 4.2.1.17)
- O2 + Hexanoyl-CoA => H2O2 + (2E)-Hexenoyl-CoA (rxn31260, EC 1.3.3.6)
- (2E)-Hexenoyl-CoA [inside] <=> (2E)-Hexenoyl-CoA [outside] (rxn31580)
- Hexanoyl-CoA + ETF-Oxidized <=> (2E)-Hexenoyl-CoA + ETF-Reduced (rxn42295, EC 1.3.8.7)
- H+ + Hexanoyl-CoA + oxidized [electron-transfer flavoprotein] <=> (2E)-Hexenoyl-CoA + Reduced electron-transferring flavoprotein (rxn51737)
- (3E)-hexenoyl-CoA <=> (2E)-Hexenoyl-CoA (rxn52148)
- 3-cis-hexenoyl coenzyme A <=> (2E)-Hexenoyl-CoA (rxn52150)
- (3R)-3-hydroxyhexanoyl-CoA <=> H2O + (2E)-Hexenoyl-CoA (rxn52335)
- NADP + butylmalonyl-CoA <=> NADPH + CO2 + (2E)-Hexenoyl-CoA (rxn60166)
Consumed in:
- FADH2 + (2E)-Hexenoyl-CoA => FAD + Hexanoyl-CoA (rxn03251, EC 1.3.3.6, 1.3.8.1)
- NADPH + H+ + (2E)-Hexenoyl-CoA => NADP + Hexanoyl-CoA (rxn04793, EC 1.3.1.38, 1.3.1.8)
- NADH + H+ + (2E)-Hexenoyl-CoA => NAD + Hexanoyl-CoA (rxn10010, EC 1.3.1.44)